Relations of Homo sapiens FMNH2(2-) in HumanCyc, through Pathway Commons
The pairs below are inferred automatically from reactions and complexes. Any citations are for those, not for the pair itself.

FMNH2(2-) is produced from FMN(3-).
FMNH2(2-) is used to produce FMN(3-).